Ethanol (part 3 of 12)
Rattus norvegicus, Comparative Toxicogenomics Database, MeSH D000431

- [Ethanol co-treated with Dietary Fats] results in increased expression of COL1A1 mRNA (PMID 21051528)
- Ethanol promotes the reaction [Mirtazapine results in increased expression of COL1A1 mRNA] (PMID 35066094)
- Fomepizole inhibits the reaction [Ethanol results in increased expression of COL1A1 mRNA] (PMID 9540844)
- HMGB1 protein affects the reaction [Ethanol promotes the reaction [Mirtazapine results in increased expression of COL1A1 mRNA]] (PMID 35066094)
- methyl ferulate inhibits the reaction [[Carbon Tetrachloride co-treated with Ethanol] results in increased expression of COL1A1 mRNA] (PMID 30543783)
- PTHLH protein inhibits the reaction [Ethanol results in increased expression of COL1A1 mRNA] (PMID 22280800)
- [Fish Oils co-treated with Ethanol] results in increased expression of COL1A2 mRNA (PMID 17347304)
- [Carbon Tetrachloride co-treated with Ethanol] results in increased secretion of COL3A1 protein (PMID 30543783)
- [Ethanol co-treated with Dietary Fats] results in increased expression of COL3A1 mRNA (PMID 21051528)
- Genistein inhibits the reaction [Ethanol results in increased expression of COL3A1 protein] (PMID 23274713)
- methyl ferulate inhibits the reaction [[Carbon Tetrachloride co-treated with Ethanol] results in increased secretion of COL3A1 protein] (PMID 30543783)
- [Dronabinol co-treated with Ethanol] results in decreased expression of COPS6 mRNA (PMID 17618662)
- [Fish Oils co-treated with Ethanol] results in increased expression of CPA1 mRNA (PMID 17347304)
- [Fish Oils co-treated with Ethanol] results in increased expression of CPA2 mRNA (PMID 17347304)
- 3-(3,4-dimethoxyphenyl)propenoic acid inhibits the reaction [Ethanol results in decreased expression of CPT1A mRNA] (PMID 29940154)
- dioscin inhibits the reaction [Ethanol results in decreased expression of CPT1A mRNA] (PMID 24146112)
- [Ethanol co-treated with Dietary Fats] results in increased expression of CPT1A mRNA (PMID 21051528)
- Ethanol inhibits the reaction [[Oleic Acid co-treated with Palmitic Acid] results in increased expression of CPT1A protein] (PMID 26854922)
- Plant Extracts inhibits the reaction [Ethanol results in decreased expression of CPT1A mRNA] (PMID 27795452)
- Ethanol results in decreased expression of and results in decreased activity of CREB1 protein (PMID 21655322)
- N-methyl-N-(6-methoxy-1-phenyl-1,2,3,4-tetrahydronaphthalen-2-ylmethyl)aminomethylcarboxylic acid inhibits the reaction [Ethanol results in decreased expression of CREBBP mRNA] (PMID 20655511)
- [Cholesterol, Dietary co-treated with Ethanol] results in decreased expression of CRH mRNA (PMID 22384198)
- [Cyanamide co-treated with Ethanol] results in increased expression of CRH mRNA (PMID 16375214)
- Estradiol inhibits the reaction [Ethanol results in increased expression of CRH mRNA] (PMID 22384198)
- [Ethanol co-treated with Cyanamide] results in increased expression of CRH mRNA (PMID 11139417)
- MECP2 affects the reaction [Ethanol results in increased expression of CRH mRNA] (PMID 25409090)
- Mifepristone inhibits the reaction [Ethanol results in increased expression of CRH mRNA] (PMID 22039522)
- salvianolic acid B inhibits the reaction [Ethanol results in increased expression of CRP mRNA] (PMID 27989594)
- salvianolic acid B inhibits the reaction [Ethanol results in increased expression of CRP protein] (PMID 27989594)
- 1,3,7,9-tetramethyluric acid inhibits the reaction [[Dietary Fats co-treated with Ethanol co-treated with Carbon Tetrachloride] results in increased expression of CTNNB1 protein] (PMID 35872049)
- [Dietary Fats co-treated with Ethanol co-treated with Carbon Tetrachloride] results in increased expression of CTNNB1 protein (PMID 35872049)
- Ethanol affects the reaction [Dietary Fats affects the expression of CTNNB1 mRNA] (PMID 31811911)
- Ethanol affects the reaction [Dietary Fats affects the expression of CTNNB1 protein] (PMID 31811911)
- Ethanol promotes the reaction [Lipopolysaccharides results in increased expression of CXCL10 mRNA] (PMID 20861358)
- [cyclohexyl carbamic acid 3'-carbamoylbiphenyl-3-yl ester co-treated with Ethanol] results in increased expression of CXCL12 mRNA (PMID 30098312)
- allyl sulfide inhibits the reaction [Ethanol results in increased expression of CXCL2 mRNA] (PMID 20116195)
- Cannabinoids inhibits the reaction [Ethanol results in increased expression of CXCL2 mRNA] (PMID 36453646)
- Fomepizole inhibits the reaction [Ethanol results in increased expression of CXCL2 mRNA] (PMID 20116195)
- zingerone inhibits the reaction [Ethanol results in increased activity of CYB5A protein] (PMID 28442378)
- zingerone inhibits the reaction [Ethanol results in increased activity of CYB5R3 protein] (PMID 28442378)
- ginkgolide B inhibits the reaction [Ethanol results in increased expression of CYBB protein] (PMID 21704112)
- Hemin inhibits the reaction [[[[Oxygen deficiency co-treated with Blood Glucose deficiency] co-treated with [Oxygen co-treated with Blood Glucose]] co-treated with Ethanol] results in decreased expression of CYP1A1 protein] (PMID 26747958)
- [[[[Oxygen deficiency co-treated with Blood Glucose deficiency] co-treated with [Oxygen co-treated with Blood Glucose]] co-treated with Ethanol] co-treated with zinc protoporphyrin] results in increased expression of CYP1A1 protein (PMID 26747958)
- [[[Oxygen deficiency co-treated with Blood Glucose deficiency] co-treated with [Oxygen co-treated with Blood Glucose]] co-treated with Ethanol] results in decreased expression of CYP1A1 protein (PMID 26747958)
- Corticosterone promotes the reaction [Ethanol results in increased expression of CYP1A2 mRNA] (PMID 35301062)
- Hemin inhibits the reaction [[[[Oxygen deficiency co-treated with Blood Glucose deficiency] co-treated with [Oxygen co-treated with Blood Glucose]] co-treated with Ethanol] results in decreased expression of CYP1A2 protein] (PMID 26747958)
- [[[[Oxygen deficiency co-treated with Blood Glucose deficiency] co-treated with [Oxygen co-treated with Blood Glucose]] co-treated with Ethanol] co-treated with Hemin] results in decreased expression of CYP1A2 protein (PMID 26747958)
- [[[[Oxygen deficiency co-treated with Blood Glucose deficiency] co-treated with [Oxygen co-treated with Blood Glucose]] co-treated with Ethanol] co-treated with zinc protoporphyrin] results in increased expression of CYP1A2 protein (PMID 26747958)
- [[[Oxygen deficiency co-treated with Blood Glucose deficiency] co-treated with [Oxygen co-treated with Blood Glucose]] co-treated with Ethanol] results in decreased expression of CYP1A2 protein (PMID 26747958)
- Corticosterone promotes the reaction [Ethanol results in increased expression of CYP2B1 protein] (PMID 35301062)
- Ethanol promotes the reaction [[[Oxygen deficiency co-treated with Blood Glucose deficiency] co-treated with [Oxygen co-treated with Blood Glucose]] results in decreased expression of CYP2B1 protein] (PMID 26747958)
- Hemin inhibits the reaction [[[[Oxygen deficiency co-treated with Blood Glucose deficiency] co-treated with [Oxygen co-treated with Blood Glucose]] co-treated with Ethanol] results in decreased expression of CYP2B1 protein] (PMID 26747958)
- [[[[Oxygen deficiency co-treated with Blood Glucose deficiency] co-treated with [Oxygen co-treated with Blood Glucose]] co-treated with Ethanol] co-treated with Hemin] results in decreased expression of CYP2B1 protein (PMID 26747958)
- [[[[Oxygen deficiency co-treated with Blood Glucose deficiency] co-treated with [Oxygen co-treated with Blood Glucose]] co-treated with Ethanol] co-treated with zinc protoporphyrin] results in increased expression of CYP2B1 protein (PMID 26747958)
- [[[Oxygen deficiency co-treated with Blood Glucose deficiency] co-treated with [Oxygen co-treated with Blood Glucose]] co-treated with Ethanol] results in decreased expression of CYP2B1 protein (PMID 26747958)
- Ethanol promotes the reaction [CYP2C11 protein results in increased oxidation of Toluene] (PMID 1994898)
- [Fish Oils co-treated with Ethanol] results in increased expression of CYP2C12 mRNA (PMID 17347304)
- [2,4-dichlorophenoxyacetic acid isooctyl ester results in increased abundance of 2,4-Dichlorophenoxyacetic Acid] promotes the reaction [Ethanol results in increased expression of CYP2E1 mRNA] (PMID 36085217)
- allyl sulfide inhibits the reaction [Ethanol results in increased activity of CYP2E1 protein] (PMID 20116195)
- Carnitine promotes the reaction [Ethanol results in increased expression of CYP2E1 protein] (PMID 8130774)
- CYP2E1 protein results in increased metabolism of Ethanol (PMID 11147839, 15763544, 7562599)
- [CYP2E1 protein results in increased metabolism of Ethanol] which results in increased chemical synthesis of Acetaldehyde (PMID 7562599)
- CYP2E1 protein results in increased susceptibility to Ethanol (PMID 21130154)
- dioscin inhibits the reaction [Ethanol results in increased expression of and results in increased activity of CYP2E1 protein] (PMID 24146112)
- Ethanol affects the expression of and results in decreased activity of CYP2E1 protein (PMID 35301062)
- Ethanol binds to and results in increased expression of CYP2E1 protein (PMID 3337723)
- [Ethanol co-treated with nitrosobenzylmethylamine] results in increased expression of CYP2E1 protein (PMID 16704527)
- Ethanol inhibits the reaction [CYP2E1 protein results in increased reduction of Tirapazamine] (PMID 7710944)
- Ethanol inhibits the reaction [[Oleic Acid co-treated with Palmitic Acid] results in increased expression of CYP2E1 mRNA] (PMID 26854922)
- Ethanol promotes the reaction [[2,4-dichlorophenoxyacetic acid isooctyl ester results in increased abundance of 2,4-Dichlorophenoxyacetic Acid] which results in increased expression of CYP2E1 mRNA] (PMID 36085217)
- Ethanol promotes the reaction [CYP2E1 protein results in increased hydroxylation of aniline] (PMID 23274713)
- Ethanol promotes the reaction [CYP2E1 protein results in increased metabolism of 4-nitrophenol] (PMID 7601153)
- Ethanol promotes the reaction [CYP2E1 protein results in increased metabolism of Carbon Tetrachloride] (PMID 7601153)
- Ethanol promotes the reaction [CYP2E1 protein results in increased oxidation of Toluene] (PMID 1994898)
- Ethanol promotes the reaction [[[Oxygen deficiency co-treated with Blood Glucose deficiency] co-treated with [Oxygen co-treated with Blood Glucose]] results in increased expression of CYP2E1 mRNA] (PMID 26747958)
- Ethanol promotes the reaction [[[Oxygen deficiency co-treated with Blood Glucose deficiency] co-treated with [Oxygen co-treated with Blood Glucose]] results in increased expression of CYP2E1 protein] (PMID 26747958)
- Ethanol results in increased activity of and results in increased expression of CYP2E1 protein (PMID 23274713)
- [Ethanol results in increased activity of CYP2E1 protein] which results in increased metabolism of vinyl fluoride (PMID 9073601)
- Ethanol results in increased expression of and results in increased activity of CYP2E1 protein (PMID 15946133, 19788401, 21999510)
- Genistein inhibits the reaction [Ethanol promotes the reaction [CYP2E1 protein results in increased hydroxylation of aniline]] (PMID 23274713)
- Genistein inhibits the reaction [Ethanol results in increased activity of and results in increased expression of CYP2E1 protein] (PMID 23274713)
- Hemin inhibits the reaction [[[[Oxygen deficiency co-treated with Blood Glucose deficiency] co-treated with [Oxygen co-treated with Blood Glucose]] co-treated with Ethanol] results in increased expression of CYP2E1 mRNA] (PMID 26747958)
- Hemin inhibits the reaction [[[[Oxygen deficiency co-treated with Blood Glucose deficiency] co-treated with [Oxygen co-treated with Blood Glucose]] co-treated with Ethanol] results in increased expression of CYP2E1 protein] (PMID 26747958)
- Oleanolic Acid inhibits the reaction [Ethanol results in increased expression of and results in increased activity of CYP2E1 protein] (PMID 25111957)
- [Oleic Acid co-treated with Palmitic Acid] inhibits the reaction [Ethanol results in increased expression of CYP2E1 mRNA] (PMID 26854922)
- [[[[Oxygen deficiency co-treated with Blood Glucose deficiency] co-treated with [Oxygen co-treated with Blood Glucose]] co-treated with Ethanol] co-treated with zinc protoporphyrin] results in increased expression of CYP2E1 mRNA (PMID 26747958)
- [[[[Oxygen deficiency co-treated with Blood Glucose deficiency] co-treated with [Oxygen co-treated with Blood Glucose]] co-treated with Ethanol] co-treated with zinc protoporphyrin] results in increased expression of CYP2E1 protein (PMID 26747958)
- [[[Oxygen deficiency co-treated with Blood Glucose deficiency] co-treated with [Oxygen co-treated with Blood Glucose]] co-treated with Ethanol] results in increased expression of CYP2E1 mRNA (PMID 26747958)
- [[[Oxygen deficiency co-treated with Blood Glucose deficiency] co-treated with [Oxygen co-treated with Blood Glucose]] co-treated with Ethanol] results in increased expression of CYP2E1 protein (PMID 26747958)
- p-coumaric acid inhibits the reaction [Ethanol results in increased expression of CYP2E1 protein] (PMID 32151596)
- phenethyl isothiocyanate inhibits the reaction [[CYP2E1 protein results in increased metabolism of Ethanol] which results in increased chemical synthesis of Acetaldehyde] (PMID 7562599)
- phenethyl isothiocyanate inhibits the reaction [Ethanol results in increased expression of CYP2E1 mRNA] (PMID 7562599)
- phenethyl isothiocyanate inhibits the reaction [Ethanol results in increased expression of CYP2E1 protein] (PMID 7562599)
- Plant Extracts inhibits the reaction [Ethanol results in increased activity of CYP2E1 protein] (PMID 22525864)
- S-Adenosylmethionine inhibits the reaction [CYP2E1 protein results in increased metabolism of Ethanol] (PMID 15763544)
- salvianolic acid B inhibits the reaction [Ethanol results in increased expression of CYP2E1 protein] (PMID 27989594)
- zingerone inhibits the reaction [Ethanol results in increased activity of CYP2E1 protein] (PMID 28442378)
- Corticosterone promotes the reaction [Ethanol results in increased expression of CYP3A23-3A1 mRNA] (PMID 35301062)
- [Ethanol co-treated with Dietary Fats] results in increased expression of CYP4A1 mRNA (PMID 21051528)
- Fomepizole promotes the reaction [Ethanol results in increased expression of CYP4A1 protein] (PMID 20116195)
- [Oleic Acid co-treated with Palmitic Acid co-treated with Ethanol] results in decreased expression of CYP4A1 mRNA (PMID 26854922)
- [Fish Oils co-treated with Ethanol] results in increased expression of CYP51 mRNA (PMID 17347304)
- 1,3,7,9-tetramethyluric acid inhibits the reaction [[Dietary Fats co-treated with Ethanol co-treated with Carbon Tetrachloride] results in increased expression of CYP7A1 protein] (PMID 35872049)
- [Dietary Fats co-treated with Ethanol co-treated with Carbon Tetrachloride] results in increased expression of CYP7A1 protein (PMID 35872049)
- [Fish Oils co-treated with Ethanol] results in increased expression of CYP7A1 mRNA (PMID 17347304)
- 1,3,7,9-tetramethyluric acid inhibits the reaction [[Dietary Fats co-treated with Ethanol co-treated with Carbon Tetrachloride] results in increased expression of CYP8B1 protein] (PMID 35872049)
- [Dietary Fats co-treated with Ethanol co-treated with Carbon Tetrachloride] results in increased expression of CYP8B1 protein (PMID 35872049)
- [Fluoxetine affects the susceptibility to Ethanol] which affects the expression of DAGLB mRNA (PMID 31339221)
- Butylated Hydroxytoluene inhibits the reaction [Ethanol results in decreased expression of DCX protein] (PMID 17067360)
- Ethanol promotes the reaction [[[Oxygen deficiency co-treated with Blood Glucose deficiency] co-treated with [Oxygen co-treated with Blood Glucose]] results in increased expression of DDIT3 protein] (PMID 26747958)
- Hemin inhibits the reaction [[[[Oxygen deficiency co-treated with Blood Glucose deficiency] co-treated with [Oxygen co-treated with Blood Glucose]] co-treated with Ethanol] results in increased expression of DDIT3 protein] (PMID 26747958)
- [[[Oxygen deficiency co-treated with Blood Glucose deficiency] co-treated with [Oxygen co-treated with Blood Glucose]] co-treated with Ethanol] results in increased expression of DDIT3 protein (PMID 26747958)
- ursodoxicoltaurine inhibits the reaction [Ethanol results in increased expression of DDIT3 protein] (PMID 23544086)
- zinc protoporphyrin promotes the reaction [[[[Oxygen deficiency co-treated with Blood Glucose deficiency] co-treated with [Oxygen co-treated with Blood Glucose]] co-treated with Ethanol] results in increased expression of DDIT3 protein] (PMID 26747958)
- [Fish Oils co-treated with Ethanol] results in increased expression of DDN mRNA (PMID 17347304)
- [Dronabinol co-treated with Ethanol] results in increased expression of DDX24 mRNA (PMID 17618662)
- Ethanol affects the reaction [Dietary Fats affects the expression of DES protein] (PMID 31811911)
- Tramadol promotes the reaction [Ethanol results in increased expression of DES protein] (PMID 33645892)
- dioscin inhibits the reaction [Ethanol results in increased expression of DGAT1 mRNA] (PMID 24146112)
- dioscin inhibits the reaction [Ethanol results in increased expression of DGAT2 mRNA] (PMID 24146112)
- [Fish Oils co-treated with Ethanol] results in increased expression of DHCR7 mRNA (PMID 17347304)
- N-methyl-N-(6-methoxy-1-phenyl-1,2,3,4-tetrahydronaphthalen-2-ylmethyl)aminomethylcarboxylic acid inhibits the reaction [Ethanol results in increased expression of DLG4 mRNA] (PMID 20655511)
- [Fish Oils co-treated with Ethanol] results in increased expression of DMBT1 mRNA (PMID 17347304)
- Ethanol affects the reaction [Dopamine binds to DRD2 protein] (PMID 15716360)
- [ochratoxin A co-treated with Ethanol] results in increased expression of DSC2 mRNA (PMID 16622519)
- Ethanol inhibits the reaction [Dietary Fats results in increased expression of DSP mRNA] (PMID 21051528)
- [Fish Oils co-treated with Ethanol] results in increased expression of ECH1 mRNA (PMID 17347304)
- cyclo(Trp-Asp-Pro-Val-Leu) affects the reaction [Ethanol affects the activity of EDN1 protein] (PMID 16651399)
- nymphayol inhibits the reaction [Ethanol results in increased expression of EDN1 protein] (PMID 25289771)
- [Fish Oils co-treated with Ethanol] results in increased expression of EHHADH mRNA (PMID 17347304)
- Ethanol promotes the reaction [[[Oxygen deficiency co-treated with Blood Glucose deficiency] co-treated with [Oxygen co-treated with Blood Glucose]] results in increased phosphorylation of EIF2AK3 protein] (PMID 26747958)
- Hemin inhibits the reaction [[[[Oxygen deficiency co-treated with Blood Glucose deficiency] co-treated with [Oxygen co-treated with Blood Glucose]] co-treated with Ethanol] results in increased phosphorylation of EIF2AK3 protein] (PMID 26747958)
- [[[Oxygen deficiency co-treated with Blood Glucose deficiency] co-treated with [Oxygen co-treated with Blood Glucose]] co-treated with Ethanol] results in increased phosphorylation of EIF2AK3 protein (PMID 26747958)
- zinc protoporphyrin promotes the reaction [[[[Oxygen deficiency co-treated with Blood Glucose deficiency] co-treated with [Oxygen co-treated with Blood Glucose]] co-treated with Ethanol] results in increased phosphorylation of EIF2AK3 protein] (PMID 26747958)
- N-methyl-N-(6-methoxy-1-phenyl-1,2,3,4-tetrahydronaphthalen-2-ylmethyl)aminomethylcarboxylic acid inhibits the reaction [Ethanol results in increased expression of ELK1 mRNA] (PMID 20655511)
- [Fish Oils co-treated with Ethanol] results in increased expression of EPHX2 mRNA (PMID 17347304)
- [Ethanol co-treated with Melatonin] results in decreased expression of ESR1 protein (PMID 23591044)
- [Ethanol co-treated with Melatonin] results in increased expression of ESR1 protein (PMID 23591044)
- Ethanol inhibits the reaction [Melatonin results in decreased expression of ESR2 protein] (PMID 23591044)
- [Melatonin co-treated with Ethanol] results in increased expression of ESR2 protein (PMID 23591044)
- Melatonin inhibits the reaction [Ethanol results in decreased expression of ESR2 protein] (PMID 23591044)
- [Fluoxetine affects the susceptibility to Ethanol] which affects the expression of FAAH mRNA (PMID 31339221)
- [Ethanol co-treated with Corn Oil] results in decreased expression of FABP1 mRNA (PMID 15016835)
- [Ethanol co-treated with Fish Oils] results in decreased expression of FABP1 mRNA (PMID 15016835)
- [Fish Oils co-treated with Ethanol] results in increased expression of FABP2 mRNA (PMID 17347304)
- beta-patchoulene analog inhibits the reaction [Ethanol results in increased expression of FAS protein] (PMID 29339218)
- Ethanol promotes the reaction [SREBF1 protein binds to FAS promoter] (PMID 19371623)
- honokiol inhibits the reaction [Ethanol promotes the reaction [SREBF1 protein binds to FAS promoter]] (PMID 19371623)
- honokiol inhibits the reaction [Ethanol results in increased expression of FAS mRNA] (PMID 19371623)
- Lansoprazole inhibits the reaction [Ethanol results in increased expression of FAS protein] (PMID 29339218)
- beta-patchoulene analog inhibits the reaction [Ethanol results in increased expression of FASLG protein] (PMID 29339218)
- Lansoprazole inhibits the reaction [Ethanol results in increased expression of FASLG protein] (PMID 29339218)
- Carvedilol inhibits the reaction [Ethanol results in increased expression of FASN mRNA] (PMID 22413959)
- [Dietary Fats co-treated with Ethanol] results in increased expression of FASN mRNA (PMID 24275070)
- [Fish Oils co-treated with Ethanol] results in increased expression of FASN mRNA (PMID 17347304)
- [Oleic Acid co-treated with Palmitic Acid] inhibits the reaction [Ethanol results in increased expression of FASN mRNA] (PMID 26854922)
- Scopoletin inhibits the reaction [Ethanol results in increased expression of FASN mRNA] (PMID 26115886)
- Silymarin inhibits the reaction [Ethanol results in increased expression of FASN mRNA] (PMID 26115886)
- [Fish Oils co-treated with Ethanol] results in increased expression of FCGR3 mRNA (PMID 17347304)
- [Fish Oils co-treated with Ethanol] results in increased expression of FDPS mRNA (PMID 17347304)
- [Fish Oils co-treated with Ethanol] results in increased expression of FDX1 mRNA (PMID 17347304)
- [Fish Oils co-treated with Ethanol] results in increased expression of FLNC mRNA (PMID 17347304)
- [Chlorpyrifos results in decreased expression of FOS protein] which affects the susceptibility to Ethanol (PMID 17190973)
- Cocaine promotes the reaction [Ethanol results in increased expression of FOS protein] (PMID 14741756)
- Ethanol promotes the reaction [Cocaine results in increased expression of FOS protein] (PMID 14741756)
- Propranolol inhibits the reaction [Ethanol results in increased expression of FOS protein] (PMID 22236039)
- 3-(3,4-dimethoxyphenyl)propenoic acid inhibits the reaction [Ethanol results in decreased phosphorylation of FOXO1 protein] (PMID 29940154)
- [Dietary Fats co-treated with Ethanol] results in increased expression of FOXO1 mRNA (PMID 24275070)
- ursodoxicoltaurine inhibits the reaction [Ethanol results in decreased acetylation of FOXO1 protein] (PMID 23544086)
- Melatonin inhibits the reaction [Ethanol results in decreased expression of FSHB protein] (PMID 23591044)
- [Dietary Fats co-treated with Ethanol] results in increased expression of G6PC1 mRNA (PMID 24275070)
- ursodoxicoltaurine inhibits the reaction [Ethanol results in increased expression of G6PC1 mRNA] (PMID 23544086)
- ursodoxicoltaurine inhibits the reaction [Ethanol results in increased expression of G6PC1 protein] (PMID 23544086)
- Diazepam promotes the reaction [Ethanol deficiency results in decreased expression of GABRA1 mRNA] (PMID 14684873)
- Flumazenil inhibits the reaction [Ethanol deficiency results in decreased expression of GABRA1 mRNA] (PMID 17403139)
- Diazepam inhibits the reaction [Ethanol deficiency results in increased expression of GABRA2 mRNA] (PMID 14684873)
- Diazepam inhibits the reaction [Ethanol deficiency results in increased expression of GABRA3 mRNA] (PMID 14684873)
- Diazepam inhibits the reaction [Ethanol deficiency results in increased expression of GABRA4 mRNA] (PMID 14684873)
- Diazepam inhibits the reaction [Ethanol deficiency results in increased expression of GABRA4 protein] (PMID 14684873)
- Flumazenil inhibits the reaction [Ethanol deficiency results in increased expression of GABRA4 mRNA] (PMID 17403139)
- Flumazenil inhibits the reaction [Ethanol deficiency results in increased expression of GABRA4 protein] (PMID 17403139)
- Diazepam affects the reaction [Ethanol deficiency results in decreased expression of GABRG2 mRNA] (PMID 14684873)
- GABRG2 protein affects the susceptibility to Ethanol (PMID 7748319)
- [Dronabinol co-treated with Ethanol] results in increased expression of GAL mRNA (PMID 17618662)
- Thyroxine inhibits the reaction [Ethanol results in decreased expression of GAP43 mRNA] (PMID 15940294)
- [Fish Oils co-treated with Ethanol] results in increased expression of GBP2 mRNA (PMID 17347304)
- [Trinitrobenzenesulfonic Acid co-treated with Ethanol] results in increased expression of GCLC mRNA (PMID 10830784)
- [Ethanol co-treated with Resveratrol] results in increased expression of GDNF mRNA (PMID 23770283)
- Resveratrol promotes the reaction [Ethanol results in increased expression of GDNF protein] (PMID 23770283)
- Calcium deficiency inhibits the reaction [Ethanol results in increased expression of GFAP protein] (PMID 17888892)
- [cyclohexyl carbamic acid 3'-carbamoylbiphenyl-3-yl ester co-treated with Ethanol] results in increased expression of GFAP mRNA (PMID 30098312)
- [Ethanol co-treated with Corticosterone] results in increased expression of GFAP protein (PMID 38259729)
- Resveratrol inhibits the reaction [Ethanol results in increased expression of GFAP protein] (PMID 17888892)
- Tramadol promotes the reaction [Ethanol results in increased expression of GJA1 protein] (PMID 33645892)
- [Fish Oils co-treated with Ethanol] results in increased expression of GLRA2 mRNA (PMID 17347304)
- N-methyl-N-(6-methoxy-1-phenyl-1,2,3,4-tetrahydronaphthalen-2-ylmethyl)aminomethylcarboxylic acid inhibits the reaction [Ethanol results in decreased expression of GNAO1 mRNA] (PMID 20655511)
- N-methyl-N-(6-methoxy-1-phenyl-1,2,3,4-tetrahydronaphthalen-2-ylmethyl)aminomethylcarboxylic acid inhibits the reaction [Ethanol results in increased expression of GNAZ mRNA] (PMID 20655511)
- N-methyl-N-(6-methoxy-1-phenyl-1,2,3,4-tetrahydronaphthalen-2-ylmethyl)aminomethylcarboxylic acid inhibits the reaction [Ethanol results in decreased expression of GNG10 mRNA] (PMID 20655511)
- Cannabinoids inhibits the reaction [Ethanol results in increased expression of GOT1 protein] (PMID 36453646)
- Pioglitazone inhibits the reaction [[Ethanol co-treated with Lipopolysaccharides] results in increased expression of GOT1 protein] (PMID 15318101)
- [Fish Oils co-treated with Ethanol] results in increased expression of GPD2 mRNA (PMID 17347304)
- [2,4-dichlorophenoxyacetic acid isooctyl ester results in increased abundance of 2,4-Dichlorophenoxyacetic Acid] promotes the reaction [Ethanol results in increased expression of GPT protein] (PMID 36085217)
- 3-(3,4-dimethoxyphenyl)propenoic acid inhibits the reaction [Ethanol results in decreased expression of GPT protein] (PMID 29940154)
- Acetylcysteine inhibits the reaction [Ethanol results in increased activity of GPT protein] (PMID 29704510)
- [Aflatoxin B1 co-treated with Ethanol] results in increased expression of GPT protein (PMID 32894639)
- Arbutin inhibits the reaction [Ethanol results in increased expression of GPT protein] (PMID 34346143)
- Cannabinoids inhibits the reaction [Ethanol results in increased expression of GPT protein] (PMID 36453646)
- caraway oil inhibits the reaction [Ethanol results in increased activity of GPT protein] (PMID 25859307)
- [Ethanol co-treated with Lipopolysaccharides] results in increased expression of GPT protein (PMID 15318101)
- Ethanol promotes the reaction [[2,4-dichlorophenoxyacetic acid isooctyl ester results in increased abundance of 2,4-Dichlorophenoxyacetic Acid] which results in increased expression of GPT protein] (PMID 36085217)
- myricetin inhibits the reaction [Ethanol results in increased activity of GPT protein] (PMID 35156864)
- Pioglitazone inhibits the reaction [[Ethanol co-treated with Lipopolysaccharides] results in increased expression of GPT protein] (PMID 15318101)
- [Resveratrol co-treated with Niacinamide] inhibits the reaction [[Aflatoxin B1 co-treated with Ethanol] results in increased expression of GPT protein] (PMID 32894639)
- Resveratrol inhibits the reaction [[Aflatoxin B1 co-treated with Ethanol] results in increased expression of GPT protein] (PMID 32894639)
